SNR51 (SGD:S000006442)
Organism: Saccharomyces cerevisiae S288C
Type: Gene Ontology causal activity model

Annotated activities:
- SNR51 acts in rRNA methylation [mutant phenotype: PMID 10024243]
- SNR51 has rRNA 2'-O-ribose methylation guide activity [match to sequence model: PMID 10024243]
Other statements:
- SNR51 (located in nucleolus) [curator inference: PMID 10024243]
- SNR51 (part of box C/D methylation guide snoRNP complex) [curator inference: PMID 10024243]